RNA-Ligase-L-lysine-adenylate (cpd36531) in ModelSEED biochemistry

formula C16H24N7O7PR2, charge 0; SMILES *[NH2+][C@@H](CCCCNP(=O)([O-])OC[C@H]1O[C@@H](n2cnc3c(N)ncnc32)[C@H](O)[C@@H]1O)C(*)=O

Synonyms: a 5'-adenosyl [RNA ligase]-Nepsilon-phosphono-L-lysine

MetaCyc RNA-Ligase-L-lysine-adenylate

Formed in:
- ATP + BCCP-monomers <=> PPi + H+ + RNA-Ligase-L-lysine-adenylate (rxn44997)
Consumed in:
- 3 H+ + p-his-tRNAS + RNA-Ligase-L-lysine-adenylate <=> App-his-tRNAs + BCCP-monomers (rxn44309)
- 3 H+ + 3-Prime-Phosphate-Terminated-RNAs + RNA-Ligase-L-lysine-adenylate <=> BCCP-monomers + RNA-with-3-prime-pp-5-prime-A-cap (rxn45917)